Pathway figure: Working model: BMP9/BMP10/ALK1/SMAD4 Signaling drives the regulation of direct and indirect pathways in ECs
Paper: Large-scale phosphoproteomics reveals activation of the MAPK/GADD45β/P38 axis and cell cycle inhibition in response to BMP9 and BMP10 stimulation in endothelial cells. Mohammad Al Tarrass, et al. Cell Commun Signal. 2024;22(NA). PMC10910747, F8
Possible Homo sapiens genes, matched automatically to the figure's text: SMAD5, SMAD1, BMP10, CDK4, SMAD4, EPS15, ERG, SMAD6, ID1, SELE, HAS2, PTGS2, HLA-DRB1

Caption: Working model: BMP9/BMP10/ALK1/SMAD4 Signaling drives the regulation of direct and indirect pathways in ECs. Binding of BMP9 and BMP10 (BMP9/10) to ALK1 along with a type II receptor on ECs mediates the activation of ALK1, leading to the initiation of direct and indirect pathways. The direct pathway involves the SMAD cascade, where activated ALK1 phosphorylates the C-terminus of SMAD1 and SMAD5, allowing the recruitment of SMAD4, forming a trimeric SMAD complex. This trimeric SMAD complex subsequently translocated to the nucleus, where it binds to the promoters of target genes with the assistance of other transcription factors (TFs), thereby regulating their expression levels. Among these, BMP9/10 induce the expression of ID1, SMAD6 and GADD45β (newly identified target). The indirect pathway involves the expression of GADD45β, an activator of MEKK4, which mediates activation of P38/MK2 signaling axis by these ligands. In this cascade, P38 phosphorylates Eps15-Ser796, while P38/MK2 phosphorylates HSP27-Ser78/82, which have been described to play important roles in endocytosis and cytoskeleton organization, respectively. BMP9 and BMP10 also induce the differential phosphorylation of the transcription factor ERG via an uncharacterized mechanism. Additionally, P38 activation regulates a subset of BMP9/10-induced genes, including SELE, HAS2, and PTGS2. On the other hand, BMP9/10 downregulates the CDK4/6 pathway leading to inhibition of G1/S transition and cell cycle arrest
